Left side:
- UDP-alpha-D-galactose [UDP-α-D-galactose(2−)]: CHEBI:66914; formula C15H22N2O17P2, charge -2; SMILES O=c1ccn([C@@H]2O[C@H](COP(=O)([O-])OP(=O)([O-])O[C@H]3O[C@H](CO)[C@H](O)[C@H](O)[C@H]3O)[C@@H](O)[C@H]2O)c(=O)[nH]1
- H2O [water]: CHEBI:15377; formula H2O, charge 0; SMILES O
Right side:
- alpha-D-galactose 1-phosphate [α-D-galactose 1-phosphate(2−)]: CHEBI:58336; formula C6H11O9P, charge -2; SMILES O=P([O-])([O-])O[C@H]1O[C@H](CO)[C@H](O)[C@H](O)[C@H]1O
- UMP [uridine 5'-monophosphate(2−)]: CHEBI:57865; formula C9H11N2O9P, charge -2; SMILES O=c1ccn([C@@H]2O[C@H](COP(=O)([O-])[O-])[C@@H](O)[C@H]2O)c(=O)[nH]1
- 2 x H(+) [hydron]: CHEBI:15378; formula H, charge 1; SMILES [H+]
Reaction SMILES (left to right): O=C1C=CN([C@@H]2O[C@H](COP(=O)([O-])OP(=O)([O-])O[C@H]3O[C@H](CO)[C@H](O)[C@H](O)[C@H]3O)[C@@H](O)[C@H]2O)C(=O)N1.[H]O[H]>>O=P([O-])([O-])O[C@H]1O[C@H](CO)[C@H](O)[C@H](O)[C@H]1O.O=C1C=CN([C@@H]2O[C@H](COP(=O)([O-])[O-])[C@@H](O)[C@H]2O)C(=O)N1.[H+].[H+]
Status: approved, chemically balanced.

Enzymes curated in Swiss-Prot (4 proteins, 4 organisms):
- Homo sapiens (Human): NUDT22, Uridine diphosphate glucose pyrophosphatase NUDT22 (Q9BRQ3; physiological direction left-to-right; experimental; PMID:29413322)
- Bos taurus (Bovine): NUDT22, Uridine diphosphate glucose pyrophosphatase NUDT22 (Q2TBI8; physiological direction left-to-right; by similarity)
- Mus musculus (Mouse): Nudt22, Uridine diphosphate glucose pyrophosphatase NUDT22 (Q9DD16; physiological direction left-to-right; by similarity)
- Rattus norvegicus (Rat): Nudt22, Uridine diphosphate glucose pyrophosphatase NUDT22 (Q6P9U1; physiological direction left-to-right; by similarity)

Literature: PMID:29413322

These participants make up RHEA:86579: UDP-alpha-D-galactose + H2O = alpha-D-galactose 1-phosphate + UMP + 2 H(+)
